RHEA:42832: 3-acetyloctanal synthase

Enzyme classification: EC 2.2.1.12, 3-acetyloctanal synthase
Equation: (2E)-octenal + pyruvate + H(+) = (S)-3-acetyloctanal + CO2
Left side:
- (2E)-octenal [(E)-oct-2-enal]: CHEBI:61748; formula C8H14O, charge 0; SMILES CCCCC/C=C/C=O
- pyruvate: CHEBI:15361; formula C3H3O3, charge -1; SMILES CC(=O)C(=O)[O-]
- H(+) [hydron]: CHEBI:15378; formula H, charge 1; SMILES [H+]
Right side:
- (S)-3-acetyloctanal: CHEBI:82759; formula C10H18O2, charge 0; SMILES CCCCC[C@@H](CC=O)C(C)=O
- CO2 [carbon dioxide]: CHEBI:16526; formula CO2, charge 0; SMILES O=C=O
Reaction SMILES (left to right): [H]C(=O)/C=C/CCCCC.CC(=O)C(=O)[O-].[H+]>>[H]C(=O)C[C@H](CCCCC)C(C)=O.O=C=O
Status: approved, chemically balanced.
Cross-references: MetaCyc RXN-15769; KEGG R11141

Enzymes curated in Swiss-Prot (2 proteins, 2 organisms):
- Serratia marcescens: pigD, Thiamine diphosphate dependent-3-acetyloctanal synthase PigD (Q5W251; experimental; PMID:20669204)
- Prodigiosinella confusarubida (Serratia sp. (strain ATCC 39006)): pigD, Thiamine diphosphate dependent-3-acetyloctanal synthase PigD (Q5W268; by similarity)

Literature: PMID:15853884, PMID:20669204, PMID:24957249
